Lipid-A-disaccharide synthase (gene LPXB, UniProt Q0BS63, HMDBP13742)

Organism: Granulibacter bethesdensis CGDNIH1
EC: 2.4.1.182
Specific function: Condensation of UDP-2,3-diacylglucosamine and 2,3-diacylglucosamine-1-phosphate to form lipid A disaccharide, a precursor of lipid A, a phosphorylated glycolipid that anchors the lipopolysaccharide to the outer membrane of the cell.
Domains: LpxB (PF02684)

Associated metabolites:
Lipopolysaccharide

Pathways:
lipid IV(A) biosynthesis; Lipopolysaccharide biosynthesis (map00540)

Gene Ontology:
Biological process: lipid A biosynthetic process
Molecular function: lipid-A-disaccharide synthase activity

References:
PMID 17827295